IL5: innate immunity interactions
Curated in InnateDB. Organism: Homo sapiens.

ETS1 physically associates with IL15 promoter (physical association; ETS1 DNA, IL5 DNA). electrophoretic mobility shift assay, PMID 10212281
GATA3 physically associates with IL5 promoter (physical association; IL5 DNA). chromatin immunoprecipitation assay, T-helper 2 cell, peripheral blood mononuclear cell, PMID 21849680
JUND and FOSL2 (FRA2) physically associate with the IL5 promoter (complex assembly; FOSL2 DNA, IL5 DNA). electrophoretic mobility supershift assay, T cell, acute lymphoblastic leukemia cell, PMID 12354764
NC3R1 directly interacts with IL5 promoter (direct interaction; IL5 DNA). affinity chromatography technology, PMID 18028994
NFATC1 physically associates with IL5 promoter (physical association; IL5 DNA). chromatin immunoprecipitation assay, B cell, peripheral blood, PMID 21398617
NFATC1 physically associates with the IL5 promoter (complex assembly; IL5 DNA). electrophoretic mobility supershift assay, T cell, acute lymphoblastic leukemia cell, PMID 10582349
POU2F1 (Oct-1) physically associates with the IL5 promoter (physical association; IL5 DNA). electrophoretic mobility supershift assay, T cell, acute lymphoblastic leukemia cell, PMID 12354764
POU2F2 (Oct-2) physically associates with the IL5 promoter (physical association; IL5 DNA). electrophoretic mobility supershift assay, T cell, acute lymphoblastic leukemia cell, PMID 12354764
STAT3 physically associates with IL5 promoter (physical association; IL5 DNA). chromatin immunoprecipitation assay, B cell, peripheral blood, PMID 21398617